MAP2K4 (Homo sapiens): relations recorded in INOH
The pairs below are inferred automatically from reactions and complexes. Any citations are for those, not for the pair itself. Where INOH names a whole class, such as kinases, every member is listed, tested or not.

MAP2K4 changes the state of AKT1 [PMID 13678960, 15996891, 16303314]; AKT2 [PMID 13678960, 15996891, 16303314]; AKT3 [PMID 13678960, 15996891, 16303314].
MAP2K4 controls phosphorylation of AKT1 [PMID 15996891, 16303314]; AKT2 [PMID 15996891, 16303314]; AKT3 [PMID 15996891, 16303314].
MAP2K4 has its phosphorylation controlled by MAP3K1 [PMID 7600582, 7855889, 7992057, 7997270, 8631303, 8910292 and 21 more]; MAP3K7 [PMID 7600582, 7992057, 8533096, 8631303, 8910292, 9305638 and 19 more].
MAP2K4 has its state changed by MAP3K1 [PMID 7600582, 7855889, 7992057, 7997270, 8631303, 8910292 and 21 more].